Pathway figure: RNAi amplification, spreading and transcriptional gene silencing pathways
Paper: Conservation and diversification of small RNA pathways within flatworms. Santiago Fontenla, et al. BMC Evol Biol. 2017;17:215. PMC5594548, F7
Automatic matches of the figure's words to Homo sapiens gene names (unchecked): PRMT5, ZFP1, SMG5, SMG6

Caption: RNAi amplification, spreading and transcriptional gene silencing pathways. a Amplification pathway. RNA dependent RNA Polymerases (RdRP) employs the 3′ of the siRNA as primer to synthesis a new long dsRNA using the mRNA as template. PIR-1 and DRH-3 are required for Dicer to process long dsRNA, while RDE-3 intervenes in an intermediate step, stabilizing the product of the initial round of cleavage, allowing the amplification mediated by RdRPs. SMG genes, Mut-14 and Mut-16 act downstream of secondary siRNA generation. RNAi persists in the animals exposed to dsRNA for several days []. This persistence depends on SMG genes. The secondary siRNA with the Secondary Argonautes (SAGOs) produce a secondary siRISC complex. b Systemic spreading. The secondary siRNAs spread throughout other tissues inducing the systemic silencing of the target gene. c Co-transcriptional silencing and chromatin remodeling. A specialized Argonaute, NRDE-3, transports the secondary siRNA to the nucleus where produce co-transcriptional gene silencing and interacts with other factors to remodel the chromatin. Factors with homologous genes detected in flatworms are indicated (“Flatworm Distribution Code” box). A shape code was used to indicate predicted function of factors (“Protein Function Code” box)
